Reaction: 3-Sulfomuconate <-> 4-Sulfolactone (SABIO-RK)
Pathways: Aminobenzoate degradation; Benzoate degradation; Microbial metabolism in diverse environments
KEGG Reaction: R05394